EC 3.1.1.31: 6-phosphogluconolactonase (BRENDA) (part 1 of 2)
Reaction: 6-phospho-D-glucono-1,5-lactone + H2O = 6-phospho-D-gluconate
Class: Hydrolases > Acting on ester bonds > Carboxylic-ester hydrolases
Synonyms: 6-PGL, 6-phospho-D-glucose-delta-lactone hydrolase, 6-phosphoglucono-gamma-lactonase, 6-phosphogluconolactonase, 6-phosphogluconolactonase 3, 6-phosphonogluconolactonase, 6PGL, 6PGL-G6PDH, G6PD-6PGL, GL50803_8682, Glc6PD-6PGL, glucose-6-phosphate dehydrogenase-6-phosphogluconolactonase, glucose-6-phosphate dehydrognease-6-phosphogluconolactonase, GluPho, lactonase, phosphoglucono-, OG1RF_11582, PF14_0511, Pf6PGL, PGL, PGL1, PGL2, PGL3, PGL4, PGL5, PglA, phosphogluconolactonase, Xoo2316, YbhE protein
BRENDA pathways: pentose phosphate pathway
KEGG pathways: Biosynthesis of secondary metabolites; Microbial metabolism in diverse environments; Pentose phosphate pathway
MetaCyc pathways: Entner-Doudoroff pathway I; formaldehyde oxidation I; heterolactic fermentation; pentose phosphate pathway (oxidative branch) I; superpathway of glycolysis and the Entner-Doudoroff pathway

Protein in Homo sapiens: studied in [Bauer 1983, Beutler 1986, Rakitzis 1995, Collard 1999, Clarke 2001]; PGLS (O95336) [Miclet 2001, Jortzik 2011]
Reaction and mechanism in Homo sapiens: 6-phospho-D-glucono-1,5-lactone + H2O = 6-phospho-D-gluconate (first order reaction) [Rakitzis 1995]
Natural substrates and products in Homo sapiens: 6-phospho-D-glucono-1,5-lactone + H2O -> 6-phospho-D-gluconate (second step in pentose phosphate pathway) [Clarke 2001]; 6-phospho-D-glucono-1,5-lactone + H2O -> 6-phospho-D-gluconate [Miclet 2001, Jortzik 2011]
Substrates and products in Homo sapiens: 6-phospho-D-glucono-1,5-lactone + H2O -> 6-phospho-D-gluconate (6-phospho-D-gluconate) [Bauer 1983]; 6-phospho-D-glucono-1,5-lactone + H2O -> 6-phospho-D-gluconate [Beutler 1986, Clarke 2001]; 6-phospho-D-glucono-1,5-lactone + H2O -> 6-phospho-D-gluconate (6-phosphogluconolactone) [Rakitzis 1995, Collard 1999]; 6-phospho-D-glucono-1,5-lactone + H2O -> 6-phospho-D-gluconate (enzyme hydrolyzes both, the delta- and - gamma forms of 6-phosphogluconolactone) [Collard 1999]; 6-phospho-D-glucono-1,4-lactone + H2O -> 6-phospho-D-gluconate (the gamma-lactone is more stable than the natural delta-lactone substrate. It contains a five-membered heterocyclic ring, whereas the delta-lactone contains a six-membered heterocyclic ring) [Jortzik 2011]
Inhibitors (-) in Homo sapiens: (NH4)2SO4 (0.06 M, 55% inhibition) [Beutler 1986]
Specific activity in Homo sapiens: enzyme activity in lymphocytes, monocytes, granulocytes and platelets is 10 times as high as that in erythrocytes, activity is independent of red cell age [Beutler 1986]; 54.2 µmol/min/mg (recombinant 6PGL) [Clarke 2001]; 3330 µmol/min/mg (recombinant 6PGL) [Miclet 2001]; 1065 µmol/min/mg (recombinant h6PGL, substrate is 6-phospho-D-glucono-1,5-lactone, pH 7.0, 25°C) [Jortzik 2011]
Source tissue in Homo sapiens: erythrocyte [Bauer 1983, Beutler 1986, Rakitzis 1995]; liver [Bauer 1983, Collard 1999]; granulocyte [Beutler 1986]; lymphocyte [Beutler 1986]; monocyte [Beutler 1986]; platelet [Beutler 1986]
Subunits in Homo sapiens: monomer (1 * 27529, calculation from sequence of amino acids) [Collard 1999]
Molecular weight in Homo sapiens: 27529 Da (1 * 27529, calculation from sequence of amino acids) [Collard 1999]
pH optimum in Homo sapiens: 7 (assay at) [Jortzik 2011]
Temperature optimum in Homo sapiens: 25 °C [Bauer 1983]; 25 °C (pH 7.0 provides favourable conditions for the enzyme assay) [Beutler 1986]; 25 °C (assay at) [Jortzik 2011]
Storage in Homo sapiens: 22°C, enzyme activity in erythrocytes is stable for 6 days stored in citrate dextrose, heparin and EDTA as anticoagulants [Beutler 1986]; 4°C, enzyme activity in erythrocytes is stable for 20 days stored in citrate dextrose, heparin and EDTA as anticoagulants [Beutler 1986]
Cloning in Homo sapiens: expression in Escherichia coli [Collard 1999, Clarke 2001, Miclet 2001]; gene h6PGL, overexpression as N-terminally His-tagged enzyme in Escherichia coli strain BL21 using vector pRAREII [Jortzik 2011]
Purification in Homo sapiens: recombinant 6PGL [Clarke 2001, Miclet 2001]
Names used in Homo sapiens: 6-phosphogluconolactonase [Clarke 2001, Miclet 2001, Jortzik 2011]; 6PGL [Clarke 2001, Miclet 2001, Jortzik 2011]

Protein in Plasmodium falciparum: Q27741 (bifunctional enzyme having both glucose-6-phosphate dehydrogenase and 6-phosphogluconolactonase activity) [Miclet 2001]; studied in [Crooke 2006, Jortzik 2011]; GluPho (Q8IKU0) (bifunctional glucose-6-phosphate 1-dehydrogenase/6-phosphogluconolactonase) [Allen 2015]
Reaction and mechanism in Plasmodium falciparum: 6-phospho-D-glucono-1,5-lactone + H2O = 6-phospho-D-gluconate (PfGluPho functions on the basis of a rapid equilibrium random Bi Bi mechanism, where the binding of the second substrate depends on the first substrate) [Jortzik 2011]
Natural substrates and products in Plasmodium falciparum: 6-phospho-D-glucono-1,5-lactone + H2O -> 6-phospho-D-gluconate [Miclet 2001, Jortzik 2011]
Substrates and products in Plasmodium falciparum: 6-phospho-D-glucono-1,4-lactone + H2O -> 6-phospho-D-gluconate (the gamma-lactone is more stable than the natural delta-lactone substrate. It contains a five-membered heterocyclic ring, whereas the delta-lactone contains a six-membered heterocyclic ring) [Jortzik 2011]
Inhibitors (-) in Plasmodium falciparum: glutathione (PfGluPho is inhibited by S-glutathionylation) [Jortzik 2011]; ellagic acid (mixed type inhibitor of glucose 6-phosphate activity) [Allen 2015]; presence of H2O2 only slightly alters enzyme activity or expression [Allen 2015]
KM in Plasmodium falciparum: detailed kinetic analysis of the bifunctional glucose-6-phosphate dehydrogenase/6-phosphogluconolactonase indicates that PfGluPho functions on the basis of a rapid equilibrium random Bi Bi mechanism, where the binding of the second substrate depends on the first substrate [Jortzik 2011]
Specific activity in Plasmodium falciparum: 60 µmol/min/mg (recombinant 6PGL) [Miclet 2001]; 46 µmol/min/mg (recombinant PfGluPho, substrate is 6-phosphoglucono-gamma-lactone, pH 7.0, 25°C) [Jortzik 2011]; 60 µmol/min/mg (recombinant PfGluPho, substrate is 6-phosphoglucono-delta-lactone, pH 7.0, 25°C) [Jortzik 2011]
Function in Plasmodium falciparum: metabolism (in Plasmodium falciparum, glucose-6-phosphate dehydrogenase is combined with the second enzyme of the pentose phosphate pathway to create a unique bifunctional enzyme named GluPho, glucose-6-phosphate dehydrogenase/6-phosphogluconolactonase. The G6PD activity is not largely influenced by the 6PGL part) [Jortzik 2011]; physiological function (the enzyme is essential for the growth of blood stage parasites) [Allen 2015]
Expression in Plasmodium falciparum: no significant upregulation of expression in presence of artemisinin, chloroquine or methylene blue [Allen 2015]
Localisation in Plasmodium falciparum: cytosol [Allen 2015]
Subunits in Plasmodium falciparum: tetramer (4*107kDA) [Crooke 2006]; x * 109000, calculated from sequence, x * 100000, SDS-PAGE [Allen 2015]
Molecular weight in Plasmodium falciparum: 107000 Da (one subunit, determined by size exclusion chromatography) [Crooke 2006]
pH optimum in Plasmodium falciparum: 7 (assay at) [Jortzik 2011]
Temperature optimum in Plasmodium falciparum: 25 °C (assay at) [Jortzik 2011]
Cloning in Plasmodium falciparum: expression of lactonase domain Pf6PGL in Escherichia coli, low recovery of soluble Pf6PGL [Miclet 2001]; cloning of the gene encoding PfGluPho from chromosome 14 of the 3D7 gametocyte cDNA library, heterologous overexpression of PfGluPho using vector pQE30 in Escherichia coli strain M15 [Jortzik 2011]
Purification in Plasmodium falciparum: recombinant 6PGL [Miclet 2001]
Names used in Plasmodium falciparum: 6-phosphogluconolactonase [Miclet 2001]; 6PGL-G6PDH [Miclet 2001]; Pf6PGL [Miclet 2001]; G6PD-6PGL [Crooke 2006]; glucose-6-phosphate dehydrogenase-6-phosphogluconolactonase [Crooke 2006, Jortzik 2011]; GluPho [Jortzik 2011]; PF14_0511 [Allen 2015]

Protein in Trypanosoma brucei: MIT at 1.1, formerly designated 427-12/ICI-060, procyclic and bloodstream forms [Cronin 1989]; 6pgl (Q9GRG6) [Duffieux 2000, Miclet 2001]; Tb11.02.4200 (Q385D6) [Delarue 2007]; studied in [Duclert-Savatier 2009, Calligari 2012]
Natural substrates and products in Trypanosoma brucei: 6-phospho-D-glucono-1,5-lactone + H2O -> 6-phospho-D-gluconate [Duffieux 2000, Miclet 2001, Calligari 2012]; delta-6 phosphogluconolactone + H2O -> 6-phosphogluconic acid [Delarue 2007]
Substrates and products in Trypanosoma brucei: 6-phospho-D-glucono-1,5-lactone + H2O -> 6-phospho-D-gluconate [Cronin 1989]; 6-phospho-D-glucono-1,5-lactone + H2O -> 6-phospho-D-gluconate (H165 is the catalytic residue, while R77 and R200 bind to the phosphate group. Ring opening of the lactone involves proton transfer from HE2 of H165 to O1 or O5 of the lactone, via a water molecule) [Duclert-Savatier 2009]
Metals and ions in Trypanosoma brucei: Zn (each monomer binds one Zn-atom, far away from catalytic site, plays structural role) [Delarue 2007]; Zn2+ (has a structural role rather than a catalytic one, lies at the center of a tetrahedron. The side chains of H56 and H97 are at a distance of 2.0 A from the metal ion, while the oxygen atom of the carboxylic side chain of D98 coordinates the zinc ion in a monodentate manner. Water molecule at 2.7 A from the metal ion) [Duclert-Savatier 2009]
Specific activity in Trypanosoma brucei: specific activity in both cultured procyclic and bloodstream forms [Cronin 1989]; 6753 µmol/min/mg [Duffieux 2000]; 180 µmol/min/mg (recombinant 6PGL) [Miclet 2001]
Function in Trypanosoma brucei: metabolism (the enzyme is one of the six enzymes of the pentose phosphate pathway of Trypanosoma brucei and hydrolyzes D-6-phosphogluconolactone to 6-phosphogluconic acid) [Calligari 2012]; analysis of effects of ligand binding on the internal dynamics of the enzyme by molecular dynamics simulations and nuclear magnetic resonance, alterations of conformational exchange, overview. Residues R77 and R200, located near the active site, interact directly with the phosphate group of 6-phospho-D-gluconate. Residue H165 is actively involved in catalysis [Calligari 2012]; physiological function (the enzyme plays a key role during infection, by providing the important reductive agent NADPH, and forms ribose 5-phosphate, a major nucleic acid precursor, as well as several metabolic intermediates, such as fructose 6-phosphate and glyceraldehyde 3-phosphate) [Calligari 2012]
Localisation in Trypanosoma brucei: cytosol (85% in bloodstream form of trypanosome) [Duffieux 2000]; glycosome (15% in bloodstream form of trypanosome) [Duffieux 2000]; glycosome [Delarue 2007, Calligari 2012]
Molecular weight in Trypanosoma brucei: 30000 Da [Delarue 2007]
Crystal structure in Trypanosoma brucei: hanging-drop method, equilibrated against a reservoir solution of 100 mM Hepes (pH 7.5), 30% (v/v) PEG MME 2000, 50 mM sodium acetate [Delarue 2007]; by the hanging-drop method, 6PGL in complex with two ligands, 6-phosphogluconic acid and citrate, at 2.2 A and 2.0 A resolution, respectively. Structures of the two complexes and of the apo form are almost identical. Both complexes belong to space group P21 and have two molecules in the asymmetric unit, related by a pure translation. PGL in complex with 6-phosphogluconic acid has unit cell parameters of a = 49.66, b = 87, c= 64.91 A and beta = 96.43. PGL in complex with citrate has unit cell parameters of a = 49.46, b = 87.21, c= 64.79 A and beta = 96.53 [Duclert-Savatier 2009]
Cloning in Trypanosoma brucei: expression in Escherichia coli [Duffieux 2000, Miclet 2001]
Purification in Trypanosoma brucei: recombinant 6PGL [Duffieux 2000, Miclet 2001]; purified to 95% homogeneity in a single step with a Co-NTA column [Delarue 2007]; to 95% homogeneity in a single step with an NTA column [Duclert-Savatier 2009]
Application in Trypanosoma brucei: drug development (the enzyme is a target for anti-parasite drug development) [Calligari 2012]
Names used in Trypanosoma brucei: 6-phosphogluconolactonase [Duffieux 2000, Miclet 2001, Duclert-Savatier 2009]; 6PGL [Duffieux 2000, Miclet 2001, Duclert-Savatier 2009, Calligari 2012]

Protein in Arabidopsis thaliana: PGL3 (Q84WW2), PGL5 (Q8LEV7), PGL2 (Q8LG70), PGL4 (Q9FIN1), PGL1 (Q9LMX8) [Xiong 2009]; gene PGl3 [Hoelscher 2014]
Function in Arabidopsis thaliana: malfunction (pgl3 mutation knocks out most of the 6PGL activity. Knockdown of PGL3 leads to a dramatic decrease in plant size, a significant increase in total glucose-6-phosphate dehydrogenase activity and a marked decrease in cellular redox potential. A wild-type PGL3-GFP transgene complements all phenotypes caused by the pgl3 mutation. Plastidic localization and enzymatic activity are required for PGL3 to complement the pgl3 mutant phenotypes. Pgl3 mutation exhibits constitutive pathogenesis-related gene expression and enhanced resistance to Pseudomonas syringae pv. maculicola ES4326 and Hyaloperonospora arabidopsidis Noco2. The pgl3 mutation activates NPR1- and SID2/EDS16/ICS1-dependent defense signaling) [Xiong 2009]; physiological function (PGL1 is dispensable for plant growth and development) [Xiong 2009]; physiological function (PGL2 is dispensable for plant growth and development) [Xiong 2009]; physiological function (PGL3 is the major contributor to total 6PGL activity. PGL3 is essential for plant growth and development. Plastidic localization and 6PGL activity of the PGL3 protein are essential for complementing all pgl3 phenotypes, indicating that the oxidative section of the plastidic pentose phosphate pathway is required for plant normal growth and development. PGL3 may function downstream of salicylic acid) [Xiong 2009]; physiological function (PGL5 is dispensable for plant growth and development) [Xiong 2009]
Localisation in Arabidopsis thaliana: chloroplast [Xiong 2009]; cytosol [Xiong 2009]; chloroplast stroma (co-localization with thioredoxin m-type, Trx_m2) [Hoelscher 2014]; cytosol (enzyme precursor) [Hoelscher 2014]; PGL3 contains an N-terminal extension and a C-terminal peroxisome-targeting motif PTS1, subcellular localization of enzyme stages, overview. Besides redox-related and metabolic signals that influence dual-targeting of enzyme PGL3 in leaves, developmental and/or physiological state(s) play another role for subcellular enzyme localization in different plant parts, the metabolic state affects PGL3 targeting by absence/reduced stability of thioredoxin Trxm2 [Hoelscher 2014]; peroxisome (co-localization with thioredoxin m-type, Trx_m2) [Hoelscher 2014]
Source tissue in Arabidopsis thaliana: leaf [Xiong 2009, Hoelscher 2014]
Variants in Arabidopsis thaliana: D150A (displays pgl3 morphology, does not complement the pgl3 phenotypes) [Xiong 2009]; D150A/D231A/H233A (displays pgl3 morphology, does not complement the pgl3 phenotypes) [Xiong 2009]; D231A/H233A (displays pgl3 morphology, does not complement the pgl3 phenotypes) [Xiong 2009]
Cloning in Arabidopsis thaliana: PCR product cloned into the corresponding sites of the vector pGEX-4T-1 and then introduced into Escherichia coli. Constructs (35S:DELTANTpgl3-GFP and 35S:pgl3 DELTASKL-GFP) together with the 35S:PGL3-GFP construct transformed into the pgl3 background. Escherichia coli cells expressing GST-PGL3 and GST-pgl3 mutants [Xiong 2009]; gene PGL3, presence of the C-terminal SKL motif interfered with chloroplast import of a PGL3_N-full-CFP fusion and with that of a PGL3_long medial-CFP fusion (with free N- and C-terminal ends) exclusively labeling peroxisomes, co-expression of thioredoxin Trxm2 with C-terminally truncated enzyme PGL3_N-short and _N-long versions accumulate in the cytosol of tobacco protoplasts and co-localization with Trxm2 in the cytosol and in the chloroplast stroma, recombinant expression of N-terminally CFP-tagged, green-fluorescent enzyme in Nicotiana benthamiana leaves [Hoelscher 2014]
Names used in Arabidopsis thaliana: 6-phosphogluconolactonase [Xiong 2009]; 6PGL [Xiong 2009]; PGL1 [Xiong 2009]; PGL2 [Xiong 2009]; PGL3 [Xiong 2009, Hoelscher 2014]; PGL4 [Xiong 2009]; PGL5 [Xiong 2009]; 6-phosphogluconolactonase 3 [Hoelscher 2014]

Protein in Mus musculus: studied in [Clarke 2003a]
Natural substrates and products in Mus musculus: 6-phospho-D-glucono-1,5-lactone + H2O -> 6-phospho-D-gluconate [Clarke 2003a]
Specific activity in Mus musculus: 1.18 µmol/min/mg [Clarke 2003a]
Localisation in Mus musculus: cytosol [Clarke 2003a]; microsome (bifuntional enzyme having also hexose-6-phosphate dehydrogenase activity, distinct from cytosolic 6-phosphogluconolactonase) [Clarke 2003a]
Source tissue in Mus musculus: liver [Clarke 2003a]
Subunits in Mus musculus: dimer (2 * 89000, SDS-PAGE) [Clarke 2003a]
Molecular weight in Mus musculus: 60000 Da (gel filtration) [Clarke 2003a]; 89000 Da (2 * 89000, SDS-PAGE) [Clarke 2003a]; 178000 Da (gel filtration) [Clarke 2003a]
pH optimum in Mus musculus: 5.5-8 [Clarke 2003a]; 6-7.5 [Clarke 2003a]
pH range in Mus musculus: 5-8.2 (approx. 40% of maximal activity at pH 5.2, approx. 20% of maximal activity at pH 8.2) [Clarke 2003a]; 5.7-8.5 (approx. 50% of maximal activity at pH 5.8, approx. 60% of maximal activity at pH 8.0) [Clarke 2003a]
Thermal stability in Mus musculus: 50 °C (44% loss of activity after 5 min) [Clarke 2003a]; 50 °C (95% loss of 6PGL activity after 5 min) [Clarke 2003a]
Purification in Mus musculus: 2',5'-ADP-Sepharose [Clarke 2003a]
Names used in Mus musculus: 6-phosphogluconolactonase [Clarke 2003a]; 6-phosphonogluconolactonase [Clarke 2003a]; 6PGL [Clarke 2003a]

Protein in Rattus norvegicus: studied in [Kawada 1962, Schofield 1976, Bauer 1983, Hofer 1987]; male Wistar [Casazza 1986]
Natural substrates and products in Rattus norvegicus: independence of glycolytic and pentose cycle intermediates in ad libitum fed rats [Casazza 1986]
Substrates and products in Rattus norvegicus: 6-phospho-D-glucono-1,5-lactone + H2O -> 6-phospho-D-gluconate (6-phospho-D-gluconate) [Kawada 1962, Schofield 1976, Bauer 1983]; 6-phospho-D-glucono-1,5-lactone + H2O -> 6-phospho-D-gluconate [Casazza 1986, Hofer 1987]
KM in Rattus norvegicus: 0.08 mM for 6-phospho-D-glucono-1,5-lactone (in situ) [Schofield 1976]
Specific activity in Rattus norvegicus: specific activity is high in adipose tissue [Hofer 1987]
Source tissue in Rattus norvegicus: liver [Kawada 1962, Schofield 1976, Bauer 1983, Hofer 1987]; adipose [Bauer 1983, Hofer 1987]; cardiac muscle [Bauer 1983]; epididymis [Bauer 1983, Hofer 1987]; gastrocnemius [Bauer 1983, Hofer 1987]; kidney [Bauer 1983, Hofer 1987]; mammary gland (lactating) [Bauer 1983]; soleus [Bauer 1983, Hofer 1987]; cardiac muscle (heart ventricle) [Hofer 1987]
Thermal stability in Rattus norvegicus: 60 °C (5 min, 30% loss of activity) [Schofield 1976]; 65 °C (5 min, complete loss of activity) [Schofield 1976]

Protein in Bos taurus: studied in [Bauer 1983, Hofer 1987]
Substrates and products in Bos taurus: 6-phospho-D-glucono-1,5-lactone + H2O -> 6-phospho-D-gluconate (6-phospho-D-gluconate) [Bauer 1983]; 6-phospho-D-glucono-1,5-lactone + H2O -> 6-phospho-D-gluconate [Hofer 1987]
KM in Bos taurus: 0.7 mM for 6-phospho-D-glucono-1,5-lactone (synthetic 6-phosphogluconolactone, pH 6.5) [Bauer 1983]; 0.83 mM for 6-phospho-D-glucono-1,5-lactone (synthetic 6-phosphogluconolactone, pH 7.4) [Bauer 1983, Hofer 1987]
Specific activity in Bos taurus: 55.2 µmol/min/mg [Bauer 1983]
Source tissue in Bos taurus: erythrocyte [Bauer 1983, Hofer 1987]
Subunits in Bos taurus: monomer (1 * 30000, SDS-PAGE) [Bauer 1983, Hofer 1987]
Molecular weight in Bos taurus: 30000 Da (1 * 30000, SDS-PAGE) [Bauer 1983]; 30000 Da (native enzyme, gel filtration) [Hofer 1987]
pH optimum in Bos taurus: 7.4 [Bauer 1983, Hofer 1987]
pH range in Bos taurus: 5.8-7.5 (spontaneous hydrolysis of 6-phospho-D-glucono-1,5-lactone) [Bauer 1983]; 5.8-7.5 (pH 8, spontaneous hydrolysis drastic increases above) [Hofer 1987]
Temperature optimum in Bos taurus: 25 °C (assay at) [Bauer 1983]

Protein in Pseudomonas aeruginosa: pgl (Q9X2N2) [Hager 2000]; strains PAO-S1 and PAO-B1 [Tarighi 2008]
Natural substrates and products in Pseudomonas aeruginosa: 6-phospho-D-glucono-1,5-lactone + H2O -> 6-phospho-D-gluconate [Hager 2000]
Substrates and products in Pseudomonas aeruginosa: (S)-5-oxo-2-tetrahydrofurancarboxylic acid + H2O -> L-alpha-hydroxyglutaric acid [Tarighi 2008]; 6-phospho-D-glucono-1,5-lactone + H2O -> 6-phospho-D-gluconate [Tarighi 2008]; D-glucono-delta-lactone + H2O -> ? [Tarighi 2008]
Localisation in Pseudomonas aeruginosa: periplasm [Tarighi 2008]
Molecular weight in Pseudomonas aeruginosa: 40000 Da (SDS-PAGE) [Tarighi 2008]
Cloning in Pseudomonas aeruginosa: pgl is a member of the hex regulon [Hager 2000]; expressed as a His fusion protein in Escherichia coli BL21(DE3) cells [Tarighi 2008]
Purification in Pseudomonas aeruginosa: His-Trap nickel affinity column chromatography and Superdex 75 gel filtration [Tarighi 2008]
Names used in Pseudomonas aeruginosa: PGL (pgl is a mmember of the hex regulon) [Hager 2000]; PGL [Tarighi 2008]

Protein in Giardia intestinalis: GL50803_008682 (A8BWM5) (bifunctional glucose-6-phosphate 1-dehydrogenase/6-phosphogluconolactonase, ECs 1.1.1.49 and 3.1.1.31, respectively) [Morales-Luna 2018]
Inhibitors (-) in Giardia intestinalis: guanidine hydrochloride (inhibitory at 0.2 M, 40% inhibition at 0.4 M, 65% inhibition at 0.5 M) [Morales-Luna 2018]
Expression in Giardia intestinalis: enzyme is active from the log phase on and during the stationary phase [Morales-Luna 2018]
Subunits in Giardia intestinalis: homodimer (2 * 83000, calculated from sequence) [Morales-Luna 2018]
Molecular weight in Giardia intestinalis: 170000 Da (gel filtration) [Morales-Luna 2018]
pH optimum in Giardia intestinalis: 8.8 [Morales-Luna 2018]
Temperature optimum in Giardia intestinalis: 37-42.5 °C [Morales-Luna 2018]
Temperature range in Giardia intestinalis: 49.3 °C (50% loss of activity) [Morales-Luna 2018]
Thermal stability in Giardia intestinalis: 57 °C (melting temperature) [Morales-Luna 2018]
Crystal structure in Giardia intestinalis: homology modeling of structure [Morales-Luna 2018]
Cloning in Giardia intestinalis: expression in Escherichia coli [Morales-Luna 2018]
Purification in Giardia intestinalis: the dimer undergoes dissociation at low concentrations, and the monomeric state is catalytically inactive. The enzyme maintains 100% of its activity when it is incubated at a concentration of 50 microg/ml [Morales-Luna 2018]
Names used in Giardia intestinalis: GL50803_8682 (locus name) [Morales-Luna 2018]

Protein in Plasmodium berghei: bifunctional enzyme having also ec 1.1.1.49, i.e. glucose 6-phosphate dehydrogenase, activity [Clarke 2001, Clarke 2003b]
Natural substrates and products in Plasmodium berghei: 6-phospho-D-glucono-1,5-lactone + H2O -> 6-phospho-D-gluconate (second step in pentose phosphate pathway) [Clarke 2001, Clarke 2003b]
Substrates and products in Plasmodium berghei: 6-phospho-D-glucono-1,5-lactone + H2O -> 6-phospho-D-gluconate [Clarke 2001, Clarke 2003b]
Specific activity in Plasmodium berghei: 1 µmol/min/mg (recombinant Glc6PD-6PGL) [Clarke 2001]
Subunits in Plasmodium berghei: x * 110000, SDS-PAGE [Clarke 2003b]
Molecular weight in Plasmodium berghei: 110000 Da (x * 110000, SDS-PAGE) [Clarke 2003b]
Cloning in Plasmodium berghei: expression in Escherichia coli [Clarke 2001, Clarke 2003b]
Purification in Plasmodium berghei: recombinant Glc6PD-6PGL [Clarke 2001]; recombinant G6PD-6PGL [Clarke 2003b]
Names used in Plasmodium berghei: Glc6PD-6PGL [Clarke 2001]; glucose-6-phosphate dehydrognease-6-phosphogluconolactonase [Clarke 2001, Clarke 2003b]; G6PD-6PGL [Clarke 2003b]

Protein in Xanthomonas oryzae: Xanthomonas oryzae pv. oryzae [Hong 2008]
Natural substrates and products in Xanthomonas oryzae: the enzyme is involved in the second step of the pentose phosphate pathway [Hong 2008]
Substrates and products in Xanthomonas oryzae: 6-phospho-D-glucono-1,5-lactone + H2O -> 6-phospho-D-gluconate [Hong 2008]
Subunits in Xanthomonas oryzae: monomer (1* 25880, estimated from SDS-PAGE) [Hong 2008]
Molecular weight in Xanthomonas oryzae: 25880 Da (estimated from SDS-PAGE) [Hong 2008]
Crystal structure in Xanthomonas oryzae: hanging drop vapour diffusion method, using 0.1 M Bis-Tris pH 5.5, 25% (w/v) PEG 3350, and 0.2 M ammonium acetate [Hong 2008]
Cloning in Xanthomonas oryzae: expressed in Escherichia coli BL21 (DE3) cells [Hong 2008]
Purification in Xanthomonas oryzae: Ni-NTA His-Bind resin chromatography and UNO6 Q column chromatography [Hong 2008]
Names used in Xanthomonas oryzae: 6PGL [Hong 2008]; Xoo2316 [Hong 2008]

References:
[Cronin 1989] Cronin, C.N.; Nolan, D.P.; Voorheis, H.P. The enzymes of the classical pentose phosphate pathway display differential activities in procyclic and bloodstream forms of Trypanosoma brucei (1989), FEBS Lett., 244, 26-30.
[Kawada 1962] Kawada, M.; Kawada, Y.; Takiguchi, H.; Shimazono, N. Purification of 6-phosphogluconolactonase from rat liver and yeast; its separation from gluconolactonase (1962), Biochim. Biophys. Acta, 57, 404-407.
[Schofield 1976] Schofield, P.J.; Sols, A. Rat liver 6-phosphogluconolactonase: a low Km enzyme (1976), Biochem. Biophys. Res. Commun., 71, 1313-1318.
[Bauer 1983] Bauer, H.P.; Srihari, T.; Jochims, J.C.; Hofer, H.W. 6-Phosphogluconolactonase. Purification, properties and activities in various tissues (1983), Eur. J. Biochem., 133, 163-168.
[Casazza 1986] Casazza, J.P.; Veech, R.L. The interdependence of glycolytic and pentose cycle intermediates in ad libitum fed rats (1986), J. Biol. Chem., 261, 690-698.
[Beutler 1986] Beutler, E.; Kuhl, W.; Gelbart, T. Blood cell phosphogluconolactonase: assay and properties (1986), Br. J. Haematol., 62, 577-586.
[Hofer 1987] Hofer, H.W.; Bauer, H.P. 6-Phosphogluconolactonase (1987), Cell Biochem. Funct., 5, 97-99.
[Rakitzis 1995] Rakitzis, E.T.; Papandreou, P. Kinetic analysis of 6-phosphogluconolactone hydrolysis in hemolysates (1995), Biochem. Mol. Biol. Int., 37, 747-755.
[Collard 1999] Collard, F.; Collet, J.F.; Gerin, I.; Veiga-da-Cunha, M.; van Schaftingen, E. Identification of the cDNA encoding human 6-phosphogluconolactonase, the enzyme catalyzing the second step of the pentose phosphate pathway(1) (1999), FEBS Lett., 459, 223-226.
[Clarke 2003a] Clarke, J.L.; Mason, P.J. Murine hexose-6-phosphate dehydrogenase: a bifunctional enzyme with broad substrate specificity and 6-phosphogluconolactonase activity (2003), Arch. Biochem. Biophys., 415, 229-234.
[Clarke 2001] Clarke, J.L.; Scopes, D.A.; Sodeinde, O.; Mason, P.J. Glucose-6-phosphate dehydrogenase-6-phosphogluconolactonase. A novel bifunctional enzyme in malaria parasites (2001), Eur. J. Biochem., 268, 2013-2019.
[Hager 2000] Hager, P.W.; Calfee, M.W.; Phibbs, P.V. The Pseudomonas aeruginosa devB/SOL homolog, pgl, is a member of the hex regulon and encodes 6-phosphogluconolactonase (2000), J. Bacteriol., 182, 3934-3941.
[Duffieux 2000] Duffieux, F.; Van Roy, J.; Michels, P.A.; Opperdoes, F.R. Molecular characterization of the first two enzymes of the pentose-phosphate pathway of Trypanosoma brucei. Glucose-6-phosphate dehydrogenase and 6-phosphogluconolactonase (2000), J. Biol. Chem., 275, 27559-27565.
[Miclet 2001] Miclet, E.; Stoven, V.; Michels, P.A.M.; Opperdoes, F.R.; Lallemand, J.Y.; Duffieux, F. NMR spectroscopic analysis of the first two steps of the pentose-phosphate pathway elucidates the role of 6-phosphogluconolactonase (2001), J. Biol. Chem., 276, 34840-34846.
[Clarke 2003b] Clarke, J.L.; Sodeinde, O.; Mason, P.J. A unique insertion in Plasmodium berghei glucose-6-phosphate dehydrogenase-6-phosphogluconolactonase: evolutionary and functional studies (2003), Mol. Biochem. Parasitol., 127, 1-8.
[Crooke 2006] Crooke, A.; Diez, A.; Mason, P.J.; Bautista, J.M. Transient silencing of Plasmodium falciparum bifunctional glucose-6-phosphate dehydrogenase-6-phosphogluconolactonase (2006), FEBS J., 273, 1537-1546.
[Delarue 2007] Delarue, M.; Duclert-Savatier, N.; Miclet, E.; Haouz, A.; Giganti, D.; Ouazzani, J.; Lopez, P.; Nilges, M.; Stoven, V. Three dimensional structure and implications for the catalytic mechanism of 6-phosphogluconolactonase from Trypanosoma brucei (2007), J. Mol. Biol., 366, 868-881.
[Hong 2008] Hong, M.K.; Kim, J.K.; Kim, H.; Jung, J.; Ahn, Y.J.; Kim, J.G.; Lee, B.M.; Kang, L.W. Expression, crystallization and preliminary X-ray crystallographic analysis of Xoo2316, a predicted 6-phosphogluconolactonase, from Xanthomonas oryzae pv. oryzae (2008), Acta Crystallogr. Sect. F, 64, 1016-1018.
[Tarighi 2008] Tarighi, S.; Wei, Q.; Camara, M.; Williams, P.; Fletcher, M.P.; Kajander, T.; Cornelis, P. The PA4204 gene encodes a periplasmic gluconolactonase (PpgL) which is important for fitness of Pseudomonas aeruginosa (2008), Microbiology, 154, 2979-2990.
[Duclert-Savatier 2009] Duclert-Savatier, N.; Poggi, L.; Miclet, E.; Lopes, P.; Ouazzani, J.; Chevalier, N.; Nilges, M.; Delarue, M.; Stoven, V. Insights into the enzymatic mechanism of 6-phosphogluconolactonase from Trypanosoma brucei using structural data and molecular dynamics simulation (2009), J. Mol. Biol., 388, 1009-1021.
[Xiong 2009] Xiong, Y.; DeFraia, C.; Williams, D.; Zhang, X.; Mou, Z. Characterization of Arabidopsis 6-phosphogluconolactonase T-DNA insertion mutants reveals an essential role for the oxidative section of the plastidic pentose phosphate pathway in plant growth and development (2009), Plant Cell Physiol., 50, 1277-1291.
[Jortzik 2011] Jortzik, E.; Mailu, B.M.; Preuss, J.; Fischer, M.; Bode, L.; Rahlfs, S.; Becker, K. Glucose-6-phosphate dehydrogenase-6-phosphogluconolactonase: a unique bifunctional enzyme from Plasmodium falciparum (2011), Biochem. J., 436, 641-650.
[Hoelscher 2014] Hoelscher, C.; Meyer, T.; Von Schaewen, A. Dual-targeting of Arabidopsis 6-phosphogluconolactonase 3 (PGL3) to chloroplasts and peroxisomes involves interaction with Trx m2 in the cytosol (2014), Mol. Plant, 7, 252-255.
[Calligari 2012] Calligari, P.A.; Salgado, G.F.; Pelupessy, P.; Lopes, P.; Ouazzani, J.; Bodenhausen, G.; Abergel, D. Insights into internal dynamics of 6-phosphogluconolactonase from Trypanosoma brucei studied by nuclear magnetic resonance and molecular dynamics (2012), Proteins, 80, 1196-1210.
[Allen 2015] Allen, S.M.; Lim, E.E.; Jortzik, E.; Preuss, J.; Chua, H.H.; MacRae, J.I.; Rahlfs, S.; Haeussler, K.; Downton, M.T.; McConville, M.J.; Becker, K.; Ralph, S.A. Plasmodium falciparum glucose-6-phosphate dehydrogenase 6-phosphogluconolactonase is a potential drug target (2015), FEBS J., 282, 3808-3823 .
[Morales-Luna 2018] Morales-Luna, L.; Serrano-Posada, H.; Gonzalez-Valdez, A.; Ortega-Cuellar, D.; Vanoye-Carlo, A.; Hernandez-Ochoa, B.; Sierra-Palacios, E.; Rufino-Gonzalez, Y.; Castillo-Rodriguez, R.A.; Perez de la Cruz, V.; Moreno-Vargas, L.; Prada-Gracia, D.; Marcial-Quino, J.; Gomez-Manzo, S. Biochemical characterization and structural modeling of fused glucose-6-phosphate dehydrogenase-phosphogluconolactonase from Giardia lamblia (2018), Int. J. Mol. Sci., 19, 2518 .